# Arteriovenous malformations of the brain
KEGG disease H02845
Category: Congenital malformation

Arteriovenous malformations of the brain are morphologically abnormal connections between arteries and veins in the brain vasculature. They are leading causes of hemorrhagic stroke in young adults and children. It has been reported that somatic activating KRAS mutations cause this disease. It is proposed that these malformations develop as a result of KRAS-induced activation of the MAPK-ERK signaling pathway in brain endothelial cells.

Genes:
KRAS (KRAS proto-oncogene, GTPase)

Classification:
Human diseases in ICD-11 classification > 08 Diseases of the nervous system > Cerebrovascular diseases > 8B22  Certain specified cerebrovascular diseases

Cross-references:
ICD-11: 8B22.40
MeSH: D002538
OMIM: 108010

References:
Nikolaev SI et al. Somatic Activating KRAS Mutations in Arteriovenous Malformations of the Brain. N Engl J Med 378:250-261 (2018) doi:10.1056/NEJMoa1709449
